MNXR143297: Phospholipase A (phosphatidylcholine)

Reaction: 36 hexadecanoate (MNXM108) + 7 (9Z)-hexadecenoate (MNXM1107900) + 50 (9Z)-octadecenoate (MNXM1364393) + 5 (9E)-tetradecenoic acid (MNXM1364443) + 2 tetradecanoate (MNXM314) + 2 Acyl-glycerophosphocholine (MNXM91473) = 2 Phosphatidylcholine (E.coli) (MNXM93806) + 100 H2O (WATER)
Not balanced or not checked.
Compounds:
- hexadecanoate (MNXM108; chebi:7896), C16H31O2, charge -1, SMILES CCCCCCCCCCCCCCCC(=O)[O-]
- (9Z)-hexadecenoate (MNXM1107900; chebi:32372), C16H29O2, charge -1, SMILES CCCCCC/C=C\CCCCCCCC(=O)[O-]
- (9Z)-octadecenoate (MNXM1364393; chebi:30823), C18H33O2, charge -1, SMILES CCCCCCCC/C=C\CCCCCCCC(=O)[O-]
- (9E)-tetradecenoic acid (MNXM1364443; chebi:131381), C14H26O2, charge 0, SMILES CCCC/C=C/CCCCCCCC(=O)O
- tetradecanoate (MNXM314; chebi:30807), C14H27O2, charge -1, SMILES CCCCCCCCCCCCCC(=O)[O-]
- Acyl-glycerophosphocholine (MNXM91473; biggM:agpc_EC)
- Phosphatidylcholine (E.coli) (MNXM93806; biggM:pc_EC)
- H2O (WATER; mnx:WATER), H2O, charge 0, SMILES [H]O[H]

The same reaction in each source database:
- BiGG PLIPA3 (Phospholipase A (phosphatidylcholine)): H+ + 0.36 Hexadecanoate (n-C16:0) + 0.07 Hexadecenoate (n-C16:1) + 0.5 Octadecenoate (n-C18:1) + 0.02 Tetradecanoate (n-C14:0) + 0.05 Tetradecenoate (n-C14:1) + 0.02 Acyl-glycerophosphocholine = H2O H2O + 0.02 Phosphatidylcholine (E.coli)
